Relations of Homo sapiens H4C11 in Comparative Toxicogenomics Database, through Pathway Commons
This database curates links between chemicals and genes. Its gene-to-gene pairs are inferred by rule, often only because both genes are linked to the same chemical, so the cited papers may not show a direct effect.

H4C11 has its expression controlled by INS [PMID 28628672]; NOG [PMID 27188386].
H4C11 has its state changed by AHCY [PMID 17698632, 18487201]; ALDH1A1 [PMID 17079450, 27793605]; ALDH1A2 [PMID 10862743, 12547725, 16166285, 16368932, 16818722, 16982809 and 4 more]; ALDH1A3 [PMID 16207763, 16836633, 17079450, 17473173, 17526768, 18831967 and 1 more]; AQP7 [PMID 11972053, 32406909]; AQP9 [PMID 11972053, 19341753, 32406909]; AS3MT [PMID 28537708, 32406909]; CES1 [PMID 15657354, 18499340]; CTSL [PMID 23968587, 32406909]; CYP26A1 [PMID 17079450, 18059332]; CYP26B1 [PMID 17079450, 29379198]; DDC [PMID 11445284, 17698632]; FLOT1 [PMID 22669515, 25895662]; FLOT2 [PMID 22669515, 25895662]; GH1 [PMID 17311540, 17324600, 17698632]; GSTO1 [PMID 16930657, 32406909]; HCAR2 [PMID 16386710, 17079450]; HCAR3 [PMID 16386710, 17079450]; HMOX1 [PMID 17079450, 21660147]; IL1B [PMID 15382119]; MTHFR [PMID 7647779, 17698632, 19646848]; OGA; PNP [PMID 12928150, 19248796, 32406909]; PPARG [PMID 17079450]; PTGDS [PMID 16386710, 17079450].
H4C11 has its state changed by PTGS1 [PMID 16386710, 17079450]; RDH10 [PMID 16982809, 17079450]; SDR16C5 [PMID 17079450, 27793605]; SELENBP1 [PMID 15964820, 29255262]; SLC28A1 [PMID 17698632, 19139132]; SLCO1B1 [PMID 16479312, 32406909]; TNF.
H4C11 is affected by 1-chloro-2,4-dinitrobenzene [PMID 29267982]; 17beta-estradiol [PMID 16489025]; 2,3,7,8-tetrachlorodibenzodioxine [PMID 16489025, 19056653]; 3-isobutyl-1-methyl-7H-xanthine [PMID 28628672]; 4,4'-sulfonyldiphenol [PMID 28628672]; 5-aza-2'-deoxycytidine [PMID 15657354]; 5-azacytidine [PMID 17698632]; 9-cis-retinoic acid [PMID 15964820]; Arsenic [PMID 25304211]; Arsenic Trioxide [PMID 22521957]; N(alpha)-methyl-L-tryptophan [PMID 31054353]; N-Nitrosopyrrolidine [PMID 32234424]; N-benzyloxycarbonyl-L-leucyl-L-leucyl-L-leucinal [PMID 15857753]; Salmeterol xinafoate [PMID 15531761]; acetylsalicylic acid [PMID 16893520]; aflatoxin B1 [PMID 27153756]; all-trans-retinoic acid [PMID 7501971, 16613989, 16845368, 17079450, 17185360, 17428788 and 5 more]; arsenite(3-) [PMID 32406909]; benzo[a]pyrene [PMID 27901495]; bis(2-ethylhexyl) phthalate [PMID 28412506]; bisphenol A [PMID 29275510, 36232920]; budesonide [PMID 18951874]; butyric acid [PMID 15103026]; chloromethylisothiazolinone [PMID 29267982]; cinnamaldehyde [PMID 29267982].
H4C11 is affected by curcumin [PMID 15713895]; cyclosporin A [PMID 22147139]; decabromodiphenyl ether [PMID 24834073]; dexamethasone [PMID 12070353, 15382119, 28628672]; dimethyl sulfoxide [PMID 15964820]; dorsomorphin [PMID 27188386]; doxorubicin [PMID 29803840]; entinostat [PMID 15059916]; enzyme inhibitor [PMID 23301498]; fluticasone [PMID 15531761]; gold molecular entity [PMID 34973136]; homocysteine [PMID 17698632]; hydrogen peroxide [PMID 18951874]; indometacin [PMID 28628672]; lipopolysaccharide [PMID 15382119]; lucanthone [PMID 21148553]; methotrexate [PMID 24449571]; methoxyacetic acid [PMID 15103026, 18199887]; methylarsonous acid [PMID 19732783]; methylisothiazolinone [PMID 31629900]; methylmercury chloride [PMID 28001369]; mocetinostat [PMID 19215824]; nickel dichloride [PMID 16522665]; p-chloromercuribenzoic acid [PMID 27188386]; panobinostat [PMID 19215824].
H4C11 is affected by paracetamol [PMID 21420995, 29067470]; phenylmercury acetate [PMID 26272509, 27188386]; progesterone [PMID 15857753]; quizartinib [PMID 34665271]; ribonucleotide; silicon dioxide [PMID 25895662]; sodium arsenite [PMID 19732783]; theophylline [PMID 18951874]; thimerosal [PMID 27188386]; trichostatin A [PMID 12070353, 16009488, 16740727, 17330857, 17698632, 19503093]; valproic acid [PMID 15103026, 19924110].
H4C11 is in a complex with CCNA1; CSF2; G3BP1; MGMT; PLAUR; PTEN; PTGS2; RARB; RBP1; SLC1A2; TGM2.